Repressed expression of steroidogenic enzymes leads to Reduction, Testosterone synthesis in Leydig cells
Key event relationship 1648, AOP-Wiki
Upstream event: Repressed expression of steroidogenic enzymes
Downstream event: Reduction, Testosterone synthesis in Leydig cells

Part of:
- Glucocorticoid Receptor (GR) Mediated Adult Leydig Cell Dysfunction Leading to Decreased Male Fertility (AOP 64)